# Delapril
KEGG drug group DG00343

Class:
* Cardiovascular agent
* DG01925  Renin-angiotensin system inhibitor
* DG01501  Angiotensin-converting enzyme inhibitor
* DG03231  Antihypertensive
* DG01501  Angiotensin-converting enzyme inhibitor

Members:
* D07781  Delapril (INN)
* D01667  Delapril hydrochloride (JAN/USAN)  <JP>

Comment:
* ATC code: C09AA12
